Organism: Brucella anthropi (strain ATCC 49188 / DSM 6882 / CCUG 24695 / JCM 21032 / LMG 3331 / NBRC 15819 / NCTC 12168 / Alc 37) (Ochrobactrum anthropi)

Sub-pathway: 3-deoxy-D-manno-octulosonate from D-ribulose 5-phosphate
Step 2 of 3: 2-dehydro-3-deoxyphosphooctonate aldolase, gene kdsA (Oant_2055), UniProt A6X0L7, EC 2.5.1.55
  D-arabinose 5-phosphate + phosphoenolpyruvate + H2O = 3-deoxy-alpha-D-manno-2-octulosonate-8-phosphate + phosphate [RHEA:14053]
  Location: Cytoplasm
  Evidence for the pathway: by sequence model

Pathway: 3-deoxy-D-manno-octulosonate biosynthesis (carbohydrate biosynthesis) in Brucella anthropi (strain ATCC 49188 / DSM 6882 / CCUG 24695 / JCM 21032 / LMG 3331 / NBRC 15819 / NCTC 12168 / Alc 37) (Ochrobactrum anthropi).
